Organism: Homo sapiens

Regulation collected from pathway and interaction resources:
1. AR (Androgen receptor) regulates transcription of [this gene product] [HTRIdb; PMID 20610535]
2. FOXP3 (Forkhead box protein P3) regulates transcription of [this gene product] [HTRIdb; PMID 20554955]

Intercellular roles and location: intracellular

Target: NBPF14
Identifier: Q5TI25
Protein name: NBPF family member NBPF14